Curated lipid reactions of one Mycobacterium tuberculosis H37Rv enzyme (SwissLipids):

1. hexadecanoate ester + H2O => hexadecanoate + H+ + aliphatic alcohol (RHEA:47393)
2. H2O + butanoate ester => aliphatic alcohol + H+ + butyrate (RHEA:47349)
3. acetyl ester + H2O => aliphatic alcohol + H+ + acetate (RHEA:12958)
4. octanoate ester + H2O => aliphatic alcohol + H+ + octanoate (RHEA:47357)
5. decanoate ester + H2O => decanoate + aliphatic alcohol + H+ (RHEA:47361)

This is lipU (Esterase LipU, O53424), Mycobacterium tuberculosis H37Rv.